Causal activity model. Organism: Danio rerio.

1. activity of fkbp4 [mutant phenotype: PMID 39119047]
   is causally upstream of or within regulation of autophagosome maturation [mutant phenotype: PMID 39119047]

Gene products: fkbp4

Model: Regulation of autophagosome maturation enabled by fkbp4 Drer